TMEM236 (Homo sapiens): relations recorded in Comparative Toxicogenomics Database

TMEM236 is affected by BKM120 [PMID 36139627]; N(alpha)-methyl-L-tryptophan [PMID 31054353]; aflatoxin B1 [PMID 27153756]; aristolochic acid A [PMID 33212167]; bisphenol A [PMID 31715268]; butanal [PMID 26079696]; iron dichloride [PMID 35984750]; sotorasib [PMID 36139627]; trametinib [PMID 36139627].